Pyrroloquinoline quinone biosynthesis in Methylocella silvestris (strain DSM 15510 / CIP 108128 / LMG 27833 / NCIMB 13906 / BL2)

Class: Cofactor biosynthesis

Member: PqqA peptide cyclase, gene pqqE (Msil_1151), UniProt B8ENI9, EC 1.21.98.4
  [PQQ precursor protein] + S-adenosyl-L-methionine = E-Y cross-linked-[PQQ precursor protein] + 5'-deoxyadenosine + L-methionine + H(+) [RHEA:56836]
  Cofactors: [4Fe-4S] cluster
  Evidence for the pathway: by sequence model
